Enzyme: urea carboxylase
EC 6.3.4.6
Class: Ligases > Forming carbon-nitrogen bonds > Other carbon-nitrogen ligases
Systematic name: urea:carbon-dioxide ligase (ADP-forming)
Also called: urease (ATP-hydrolysing); urea carboxylase (hydrolysing); ATP---urea amidolyase; urea amidolyase; UALase; UCA

Reaction
ATP + urea + hydrogencarbonate = ADP + phosphate + urea-1-carboxylate

Reactions in KEGG
ATP + Urea + HCO3- <=> ADP + Orthophosphate + Urea-1-carboxylate (R00774)

Substrates
ATP; urea; hydrogencarbonate

Products
ADP; phosphate; urea-1-carboxylate

Pathways
Arginine biosynthesis (map00220)
Atrazine degradation (map00791)
Metabolic pathways (map01100)
Biosynthesis of secondary metabolites (map01110)

Comment
A biotinyl-protein. The yeast enzyme (but not that from green algae) is bifunctional (resulting from gene fusion) and also catalyses the reaction of EC 3.5.1.54 allophanate hydrolase, thus bringing about the hydrolysis of urea to CO2 and NH3. cf. EC 6.3.4.26, guanidine carboxylase.

Orthologs
urea/guanidine carboxylase (uca, K01941)
urea carboxylase / allophanate hydrolase (DUR1, K14541): budding yeast DUR12

History
EC 6.3.4.6 created 1972, modified 1986 (EC 3.5.1.45 created 1978, incorporated 1986), modified 2025

References
Roon RJ and Levenberg B. ATP-Urea amidolyase (ADP) (Candida utilis). Methods Enzymol 17A:317-324 (1970)
Roon RJ and Levenberg B. Urea amidolyase. I. Properties of the enzyme from Candida utilis. J Biol Chem 247:4107-13 (1972) PMID:4556303
Sumrada RA and Cooper TG. Urea carboxylase and allophanate hydrolase are components of a multifunctional protein in yeast. J Biol Chem 257:9119-27 (1982) PMID:6124544
